chrysarobin
Mus musculus, Comparative Toxicogenomics Database, MeSH C013883

Chrysarobin results in increased expression of mRNA:
- Gja1, Gjb2 (PMID 8597533)

Chrysarobin results in decreased expression of mRNA:
- Gjb5 (PMID 8597533)
- Nr3c1 (PMID 21533367)

Chrysarobin results in decreased expression of protein:
- Nr3c1 (PMID 21533367)

Interactions in context:
- IGF1 protein results in increased susceptibility to [9,10-Dimethyl-1,2-benzanthracene co-treated with chrysarobin] (PMID 10365914)
